MNXR142807: Dolichyl-phosphate-glucose-glycolipid alpha-glucosyltransferase (liver)

Reaction: Dolichol phosphate, human liver homolog + (alpha-D-Glucosyl)2-(alpha-D-mannosyl)8-beta-D-mannosyl-diacetylchitobiosyldiphosphodolichol, human liver homolog = Dolichyl beta-D-glucosyl phosphate, human liver homolog + Alpha-D-Glucosyl-(alpha-D-mannosyl)8-beta-D-mannosyl-diacetylchitobiosyldiphosphodolichol, human liver homolog
Not balanced or not checked.

The same reaction in each source database:
- BiGG DOLPGT2_Ler (Dolichyl-phosphate-glucose-glycolipid alpha-glucosyltransferase (liver)): H+ + 0.1 Dolichol phosphate, human liver homolog + 0.1 (alpha-D-Glucosyl)2-(alpha-D-mannosyl)8-beta-D-mannosyl-diacetylchitobiosyldiphosphodolichol, human liver homolog = 0.1 Dolichyl beta-D-glucosyl phosphate, human liver homolog + 0.1 Alpha-D-Glucosyl-(alpha-D-mannosyl)8-beta-D-mannosyl-diacetylchitobiosyldiphosphodolichol, human liver homolog
